Organism: Homo sapiens
Source: DisGeNet, disease

Members (44):
- ADIPOQ, ATG16L1, BACH2, CCL2, CCNY, CIBAR2, CRP, DENND1B, DNMT3A, ERAP2, FN1, FPR2, FUT2, GPBAR1, HLA-DRB1, IFNG, IGF1, IL10, IL12B, IL23R, IL2RA, IL6, IRGM, LEP, MST1, MTHFR, NCF4, NKX2-3, NLRP3, NOD2, NR1H4, PHOX2B, PPARA, PPARG, PTPN2, SLC11A1, SMAD3, TAGAP, TCF7, TLR4, TLR9, TNF, TYK2, VTN

Category: Crohn Disease